Stem cell-like ALDHbright cellular states in EGFR-mutant non-small cell lung cancer
Stem cell-like ALDHbright cellular states in EGFR-mutant non-small cell lung cancer. Bruna Corominas-Faja, et al. Cell Cycle. 2013 Nov 1;12(21):3390-3404. PMC3895428, F2

Figure 2. Network analysis of differentially expressed genes in EGFR-mutant PC-9 NSCLC cells that have acquired resistance to erlotinib. A data set containing the differentially expressed genes in response to erlotinib treatment (called the focus molecules, n = 155) between erlotinib-responsive PC-9 parental cells and erlotinib-refractory PC-9/Erl-R pools was overlaid onto a global molecular network developed from information contained in the Ingenuity Pathway (IPA) Knowledge Base. Networks of these focus molecules were then algorithmically generated based on their connectivity. The figure shows up- and downregulated networks (upper and bottom panels, respectively) with the three highest IPA scores (a composite measure that indicates the statistical significance of the interconnection between the molecules depicted in the network). The focus molecules are colored according to the gene expression (fold change) value; red gene symbols indicate upregulation, and green gene symbols indicate downregulation. The nodes are displayed using various shapes that represent the functional class of the gene product. Edges with dashed lines indicate indirect interactions, while continuous lines represent direct interactions.
